Regulator: PKC1
Species: Saccharomyces cerevisiae S288C
Database: Saccharomyces Genome Database
Regulator gene: YBL105C, protein kinase C

Activated targets (3):
- NEM1 (YHR004C), Nem1-Spo7 phosphatase catalytic subunit NEM1: sodium dodecyl sulfate polyacrylamide gel electrophoresis
- RPS5 (YJR123W), 40S ribosomal protein uS7 RPS5
- HOG1 (YLR113W), mitogen-activated protein kinase HOG1: green fluorescent protein immunolocalization

Repressed targets (2):
- STE5 (YDR103W), Ste5p: physical interaction, cellular response to pheromone
- FAR1 (YJL157C), cyclin-dependent protein serine/threonine kinase inhibiting protein FAR1: physical interaction, cellular response to pheromone

Targets with no stated sign (1):
- SPO7 (YAL009W), Nem1-Spo7 phosphatase regulatory subunit SPO7: sodium dodecyl sulfate polyacrylamide gel electrophoresis
